Pathway figure: Melatonin biosynthesis and metabolism pathways in plantsTryptophan serves as the precursor for multiple melatonin biosynthetic routes in plants
Paper: Melatonin microbe interactions in plant rhizosphere. Imad Aijaz, et al. iScience. 2025 Nov 21;28(11). PMC12594940, F1

Caption: Melatonin biosynthesis and metabolism pathways in plantsTryptophan serves as the precursor for multiple melatonin biosynthetic routes in plants. It is converted to tryptamine by tryptophan decarboxylase (TDC) or to 5-hydroxytryptophan by tryptophan hydroxylase (TPH). Tryptamine is hydroxylated to serotonin by tryptamine 5-hydroxylase (T5H), or it can be converted to 5-acetyltryptamine by serotonin N-acetyltransferase (SANT). 5-hydroxytryptophan is converted to serotonin by TDC. Serotonin is further acetylated by serotonin N-acetyltransferase or arylalkylamine N-acetyltransferase (SNAT/AANAT) to N-acetylserotonin, which is methylated by acetylserotonin O-methyltransferase (ASMT) or caffeic acid O-methyltransferase (COMT) to form melatonin. Additionally, serotonin and its derivatives may be conjugated with sugars or amino acids. Stress-related transcription factors, i.e., HsfA1a, MeWARKY79, MeRAV1/2, MeHsf20, regulate the expression of melatonin biosynthetic genes under environmental stress. Melatonin can be further metabolized into cyclic melatonin, 5-methoxyindole-3-acetic acid (5-MIAA), and a variety of hydroxylated products such as 2-hydroxymelatoninmelatonin (2-OHM), 3-hydroxymelatonin (3-OHM), and 6-hydroxymelatoninmelatonin (6-OHM) through enzymatic and non-enzymatic oxidation.Created in BioRender. Kwon, E. (2025) https://BioRender.com/jfk1tqm
